L-rhamnose metabolism in Yersinia pestis (strain Pestoides F)

Class: Carbohydrate metabolism

Member: L-rhamnose mutarotase, gene rhaM (YPDSF_3646), UniProt A4TRT4, EC 5.1.3.32
  alpha-L-rhamnose = beta-L-rhamnose [RHEA:25584]
  Location: Cytoplasm
  Evidence for the pathway: by sequence model
